Antifungal Agents
Mus musculus, Comparative Toxicogenomics Database, MeSH D000935

Antifungal Agents results in decreased phosphorylation of protein:
- Mapk1, Mapk3 (PMID 21217783)

Antifungal Agents results in decreased expression of protein:
- Flt4 (PMID 21217783)

Antifungal Agents results in increased degradation of protein:
- Flt4 (PMID 21217783)

Interactions in context:
- [Antifungal Agents results in decreased expression of FLT4 protein] which results in decreased phosphorylation of MAPK1 protein (PMID 21217783)
- [Antifungal Agents results in decreased expression of FLT4 protein] which results in decreased phosphorylation of MAPK3 protein (PMID 21217783)
- Antifungal Agents promotes the reaction [U 0126 results in decreased phosphorylation of MAPK1 protein] (PMID 21217783)
- Antifungal Agents promotes the reaction [U 0126 results in decreased phosphorylation of MAPK3 protein] (PMID 21217783)

Effects on cell and tissue processes:
- Antifungal Agents affects response to fungicide, in Liver (PMID 23721867)
